Cardiac Hypertrophy Signaling pathway is predicted to be upregulated in EVPs from aged animals
Circulating Total Extracellular Vesicles Cargo Are Associated with Age-Related Oxidative Stress and Susceptibility to Cardiovascular Diseases: Exploratory Results from Microarray Data. Laura Reck Cechinel, et al. Biomedicines. 2023 Nov;11(11). PMC10669226, F3

The Cardiac Hypertrophy Signaling pathway is predicted to be upregulated in EVPs from aged animals. Predicted up- and downregulation of mRNA targets in the cardiac hypertrophy signaling pathway. The red color indicates predicted upregulation while the green indicates predicted downregulation. The complete list of pathway targets and their predicted fold-change can be found in Supplementary Table S3.

Automatic matches of the figure's words to Homo sapiens gene names (unchecked): IGF1, IL6, RHO, TAB1, GRB2, IRS1, MTOR, RPS6KB1, MAPKAPK2, RPS6KA1, ELSPBP1, JUN, SRF, ELK1, ATF2, ADSS2
